Organism: Mycobacteriaceae
Source: RegPrecise 3
Regulator type: Transcription factor
Regulation mode: repressor
Genomes: Mycobacterium sp. JLS (5 genes); Mycobacterium smegmatis str. MC2 155 (5 genes); Mycobacterium abscessus ATCC 19977 (5 genes)
Most common sites: AAAACCTGTCACATGACAGACACA, GAAAACTGTCAGGTGACAGAAATG, CGTTTCTGTCGTGTGACAGAAACC, GTTATCTGTCATCTGACAGGTAAG, TTTACCTATCGCCTGACAGATATT, AATATCTGTCAGGCGATAGGTAAA

Regulated gene orthologs, most conserved first:
- amt1 (Urea carboxylase-related aminomethyltransferase (EC 2.1.2.10)): 3 of 3 genomes (Mjls_1819, MSMEG_2185, MAB_4091)
- amt2 (Urea carboxylase-related aminomethyltransferase (EC 2.1.2.10)): 3 of 3 genomes (Mjls_1820, MSMEG_2186, MAB_4092)
- ucaA (Urea carboxylase (EC 6.3.4.6)): 3 of 3 genomes (Mjls_1821, MSMEG_2187, MAB_4093)
- ucaB (Allophanate hydrolase (EC 3.5.1.54)): 2 of 3 genomes (Mjls_1822, MSMEG_2189)
- amtR (Transcriptional regulator of urea utilization, TetR family): 2 of 3 genomes (Mjls_1823, MAB_4089c)
- uctT (Urea carboxylase-related transporter, Amino acid permease family): 2 of 3 genomes (MSMEG_2184, MAB_4090)

Regulog: AmtR - Mycobacteriaceae
Biological process: Nitrogen metabolism
Effector: GlnK-AMP, signal transduction protein
Regulator family: TetR
